A human disease entry

Genes:
- HOXA13 (homeobox A13)

Name of this disease: Guttmacher syndrome
KEGG disease H00859
Category: Congenital malformation

Guttmacher syndrome is a disorder of distal limb and genital tract that resembles hand-foot-genital syndrome (HFGS). In addition to the typical features of HFGS, namely the combination of hypoplastic thumbs and halluces, 5th finger clinobrachydactyly and hypospadias, Guttmacher syndrome displays postaxial polydactyly of the hands and short or uniphalangeal 2nd toes with absent nails.

Classification:
- Human diseases in ICD-11 classification > 20 Developmental anomalies > Multiple developmental anomalies or syndromes > LD26  Syndromes with limb anomalies as a major feature

Comment:
- Hand-foot-genital syndrome [DS:H00460]

Cross-references:
- ICD-11: LD26.2
- MeSH: C538278
- OMIM: 176305

References:
- Innis JW et al. A HOXA13 allele with a missense mutation in the homeobox and a dinucleotide deletion in the promoter underlies Guttmacher syndrome. Hum Mutat 19:573-4 (2002) doi:10.1002/humu.9036
